Organism: Pseudomonas savastanoi (Pseudomonas syringae pv. savastanoi)

Member: Indoleacetamide hydrolase, gene iaaH, UniProt P06618, EC 3.5.1.-
  Function: Hydrolyzes indole-3-acetamide (IAM) into indole-3-acetic acid (IAA).
Member: Tryptophan 2-monooxygenase, gene iaaM, UniProt P06617, EC 1.13.12.3
  L-tryptophan + O2 = indole-3-acetamide + CO2 + H2O [RHEA:16165] PMID:23521653
  Cofactors: FMN

Pathway: auxin biosynthesis (plant hormone metabolism) in Pseudomonas savastanoi (Pseudomonas syringae pv. savastanoi).
